MNXR113834: S-adenosyl-L-methionine:tRNAPhe [7-[(3S)-(3-amino-3-carboxypropyl)-4-demethyl]wyosine-N4]-methyltransferase

Reaction: S-adenosyl-L-homocysteine (MNXM1102167) + 7-[(3S)-(3-Amino-3-carboxypropyl)]wyosine in tRNA(Phe) (MNXM147391) + H(+) (MNXM1) = S-adenosyl-L-methionine (MNXM1363767) + 7-[(3S)-3-Amino-3-carboxypropyl]-4-demethylwyosine in tRNA(Phe) (MNXM147876)
Mass and charge balanced.
Compounds:
- S-adenosyl-L-homocysteine (MNXM1102167; chebi:57856), C14H20N6O5S, charge 0, SMILES NC1=NC=NC2=C1N=CN2[C@@H]1O[C@H](CSCC[C@H]([NH3+])C(=O)[O-])[C@@H](O)[C@H]1O
- 7-[(3S)-(3-Amino-3-carboxypropyl)]wyosine in tRNA(Phe) (MNXM147391; keggC:C20649), C28H41N6O22P3*2, charge 0, SMILES [*][C@@H]1O[C@H](COP(=O)(O)O[C@H]2[C@@H](O)[C@H](N3C=NC4=C3N(C)C3=NC(C)=C(CC[C@H](N)C(=O)O)N3C4=O)O[C@@H]2COP(=O)(O)O[C@H]2[C@@H](O)[C@H]([*])O[C@@H]2COP(=O)(O)O)[C@@H](O)[C@H]1O
- H(+) (MNXM1; mnx:PROTON), H, charge 1, SMILES [H+]
- S-adenosyl-L-methionine (MNXM1363767; chebi:59789), C15H23N6O5S, charge 1, SMILES C[S+](CC[C@H]([NH3+])C(=O)[O-])C[C@H]1O[C@@H](N2C=NC3=C2N=CN=C3N)[C@H](O)[C@@H]1O
- 7-[(3S)-3-Amino-3-carboxypropyl]-4-demethylwyosine in tRNA(Phe) (MNXM147876; keggC:C20652), C27H39N6O22P3*2, charge 0, SMILES [*][C@@H]1O[C@H](COP(=O)(O)O[C@H]2[C@@H](O)[C@H](N3C=NC4=C3NC3=NC(C)=C(CC[C@H](N)C(=O)O)N3C4=O)O[C@@H]2COP(=O)(O)O[C@H]2[C@@H](O)[C@H]([*])O[C@@H]2COP(=O)(O)O)[C@@H](O)[C@H]1O
EC numbers: 2.1.1.282 (tRNA(Phe) 7-[(3-amino-3-carboxypropyl)-4-demethylwyosine(37)-N(4)]-methyltransferase)

The same reaction in each source database:
- KEGG R10498 (S-adenosyl-L-methionine:tRNAPhe [7-[(3S)-(3-amino-3-carboxypropyl)-4-demethyl]wyosine-N4]-methyltransferase): S-Adenosyl-L-methionine + 7-[(3S)-3-Amino-3-carboxypropyl]-4-demethylwyosine in tRNA(Phe) <=> S-Adenosyl-L-homocysteine + 7-[(3S)-(3-Amino-3-carboxypropyl)]wyosine in tRNA(Phe)
